GABPB1: innate immunity interactions
Curated in InnateDB. Organism: Homo sapiens.

Complex of 4 interactors (physical association; IL16 dna). anti bait coimmunoprecipitation, T cell, PMID 18097041
Complex of 4 interactors (physical association; IL16 dna). electrophoretic mobility supershift assay, T cell, PMID 18097041
Complex of 5 interactors (physical association; IL16 dna). chromatin immunoprecipitation assays, T cell, PMID 18097041
GABPB1 interacts with FCER1G (physical association; FCER1G dna). electrophoretic mobility supershift assay, T cell, T-lymphocyte cell line, PMID 18378679
GABPB1 interacts with IL16 (physical association; IL16 dna). pull down, T cell, PMID 18097041